Pathway: 4-amino-4-deoxy-beta-L-arabinose-lipid A biosynthesis
Organism: Salmonella typhi

Class: Lipopolysaccharide metabolism

Member: Undecaprenyl phosphate-alpha-4-amino-4-deoxy-L-arabinose arabinosyl transferase, gene arnT (STY2531), UniProt Q8Z538, EC 2.4.2.43
  4-amino-4-deoxy-alpha-L-arabinopyranosyl di-trans,octa-cis-undecaprenyl phosphate + lipid IVA = lipid IIA + di-trans,octa-cis-undecaprenyl phosphate.
  Location: Cell inner membrane; Multi-pass membrane protein
  Function: Catalyzes the transfer of the L-Ara4N moiety of the glycolipid undecaprenyl phosphate-alpha-L-Ara4N to lipid A. The modified arabinose is attached to lipid A and is required for resistance to polymyxin and cationic antimicrobial peptides.
